MNXR197089: reaction in the MetaNetX namespace

Reaction: deoxyhumulone + a reduced two electron carrier + O2 = humulone + Acceptor + H2O
Not balanced or not checked.
EC numbers: 1.14.99.M4

The same reaction in each source database:
- MetaCyc RXN-7807: deoxyhumulone + dioxygen + a reduced two electron carrier => humulone + H2O + an oxidized electron carrier
